A compound

Properties
Formula: C4H6O2
Exact mass: 86.0368
Mol weight: 86.09

The compound described above: Methyl acrylate
KEGG compound C19443

Cross-references
CAS: 96-33-3
PubChem: 124490115
